MNXR122468: reaction in the MetaNetX namespace

Reaction: 7H-purine (MNXM1102325) + Acceptor (MNXM8975) + H2O (WATER) = a reduced two electron carrier (MNXM36) + hypoxanthine (MNXM732487)
Not balanced or not checked.
Compounds:
- 7H-purine (MNXM1102325; chebi:17258), C5H4N4, charge 0, SMILES C1=NC=NC2=C1NC=N2
- Acceptor (MNXM8975; keggC:C00028)
- H2O (WATER; mnx:WATER), H2O, charge 0, SMILES [H]O[H]
- a reduced two electron carrier (MNXM36; metacycM:Donor-H2), H4*, charge 0, SMILES [H][*]([H])([H])[H]
- hypoxanthine (MNXM732487; chebi:17368), C5H4N4O, charge 0, SMILES O=C1NC=NC2=C1NC=N2
EC numbers: 1.17.99.M4

The same reaction in each source database:
- MetaCyc RXN-8755: purine + H2O + an oxidized electron carrier => hypoxanthine + a reduced two electron carrier
- ModelSEED rxn42719: H2O + Purine + Acceptor = HYXN + Donor-H2
